CYP27B1 (Homo sapiens): relations recorded in Comparative Toxicogenomics Database
This database curates links between chemicals and genes. Its gene-to-gene pairs are inferred by rule, often only because both genes are linked to the same chemical, so the cited papers may not show a direct effect.

CYP27B1 changes the state of BGLAP [PMID 12898515, 16494812, 17293108, 21542014, 26704532]; BID [PMID 16494812, 21542014, 22615136, 26704532]; CAMP [PMID 15985530, 16494812, 21542014, 26704532]; CD14 [PMID 16494812, 18495781, 21542014, 26704532]; CDK4 [PMID 16322758, 16494812, 21542014, 26704532]; CDKN1B [PMID 16322758, 16494812, 21542014, 26704532]; COMT [PMID 16494812, 21542014, 26704532, 27450565]; CSF2 [PMID 16494812, 21542014, 25773153, 26704532]; CTNNB1 [PMID 16051482, 16494812, 21542014, 26704532]; CXCL8 [PMID 12753408, 16494812, 21542014, 26704532]; CYP1A1 [PMID 16494812, 21542014, 22837390, 26704532]; CYP24A1 [PMID 15647825, 15919092, 15992766, 16494812, 19244278, 20206692 and 4 more]; CYP7A1 [PMID 16494812, 19106115, 20371703, 21542014, 26704532]; GC [PMID 8370586, 16494812, 21542014, 26704532]; HNF4A [PMID 16494812, 19106115, 20371703, 21542014, 26704532]; IL1B [PMID 16494812, 19186073, 21542014, 26091108, 26704532]; IL2 [PMID 3093070, 8726661, 16494812, 21542014, 26704532]; IL6 [PMID 12753408, 16494812, 21542014, 26704532]; ITGAM [PMID 16494812, 18495781, 21542014, 26704532]; KLK3 [PMID 9231780, 16494812, 21542014, 26704532]; MED1 [PMID 15919092, 16494812, 21542014, 26704532]; MZF1 [PMID 16494812, 18495781, 21542014, 26704532]; NCOA1 [PMID 15489543, 15578590, 15647825, 16494812, 20371703, 21542014 and 4 more]; NCOA2 [PMID 15578590, 16494812, 19106115, 20371703, 21542014, 25279795 and 1 more]; NCOA3 [PMID 15578590, 15919092, 16494812, 21542014, 26704532].
CYP27B1 changes the state of NCOR1 [PMID 16494812, 19106115, 20371703, 21542014, 22466564, 26704532]; NCOR2 [PMID 16494812, 19106115, 20371703, 21542014, 21917910, 22466564 and 1 more]; PPARGC1A [PMID 15908514, 16494812, 19106115, 20371703, 21542014, 26704532]; PTH [PMID 16221703, 16316325, 16494812, 21350317, 21542014, 26704532]; PTK2 [PMID 16494812, 21542014, 21933904, 26704532]; RUNX2 [PMID 16494812, 17293108, 21542014, 26704532]; RXRA [PMID 15578590, 15647825, 15919092, 15992766, 16204233, 16494812 and 8 more]; SLC30A10 [PMID 16494812, 21542014, 26704532, 27107558]; TNF [PMID 16494812, 19186073, 20089671, 21542014, 26704532]; TNPO1 [PMID 10843682, 16494812, 21542014, 26704532]; TRPV6 [PMID 16494812, 17293108, 21542014, 26704532]; TXNIP [PMID 10843682, 16494812, 21542014, 26704532]; VDR [PMID 7530193, 9525346, 10470102, 10799658, 10875257, 10927029 and 51 more].
CYP27B1 controls consumption of calcidiol [PMID 9333115, 9486994, 9837822, 10518789, 11856765, 12855575 and 6 more].
CYP27B1 controls expression of ALPL [PMID 21542014]; IBSP [PMID 21542014]; RUNX2 [PMID 21542014]; TRPV6 [PMID 16362534].
CYP27B1 controls production of calcitriol [PMID 9333115, 10518789, 11856765, 12855575, 14671156, 15208365 and 3 more].
CYP27B1 has its expression controlled by IFNG [PMID 16355272].
CYP27B1 is affected by (-)-epigallocatechin 3-gallate [PMID 22079256]; 17beta-estradiol [PMID 15795327, 17659868, 31614463]; 17beta-hydroxy-5alpha-androstan-3-one [PMID 17659868]; 2,2',4,4'-Tetrabromodiphenyl ether [PMID 23146750]; Arsenic [PMID 31135185]; CGP 52608 [PMID 28238834]; Copper [PMID 20971185]; N(alpha)-methyl-L-tryptophan [PMID 31054353]; PhIP [PMID 20816883]; SB 203580 [PMID 16355272]; acrylamide [PMID 32763439]; aristolochic acid A [PMID 33212167]; benzo[a]pyrene [PMID 27901495, 35870112]; benzo[e]pyrene [PMID 30157460]; beta-naphthoflavone [PMID 32151702]; biochanin A [PMID 15795327, 17659868]; calcitriol [PMID 16061850]; cisplatin [PMID 27392435]; cyclosporin A [PMID 20106945, 21865292]; doxorubicin [PMID 17716971]; etoposide [PMID 17716971]; genistein [PMID 15795327, 17659868]; lipopolysaccharide [PMID 16355272]; malathion [PMID 37047231]; medroxyprogesterone acetate [PMID 20843944].
CYP27B1 is affected by melphalan [PMID 22363485]; metformin [PMID 29309887]; methapyrilene [PMID 30157460]; nickel atom [PMID 25583101]; paclitaxel [PMID 29309887]; paracetamol [PMID 25704631]; potassium chromate [PMID 22079256]; progesterone [PMID 17404688]; pyrrolizidine alkaloid [PMID 26100227]; quercetin [PMID 21632981]; raloxifene hydrochloride [PMID 15795327]; rotenone [PMID 29955902]; sulfasalazine [PMID 15243130]; tamoxifen [PMID 15590111]; temozolomide [PMID 31758290]; urethane [PMID 28818685]; valproic acid [PMID 29154799, 29501571].
CYP27B1 is in a complex with RORA.